Protein asparagine (cpd12235) in ModelSEED biochemistry

formula C5H7N3O3R2, charge 0, mass 159.0; SMILES *NC(=O)[C@H](CC(N)=O)NC(*)=O

Synonyms: Protein L-asparagine

KEGG C03021

Consumed in:
- Protein asparagine + Oligosaccharide-PP-Dol <=> Dolichyl diphosphate + Glycoprotein with the oligosaccharide chain attached by N-glycosyl linkage to protein L-asparagine (rxn06620, EC 2.4.1.119, 2.4.99.18)
- Protein asparagine <=> Dolichyl diphosphate (rxn07003, EC 2.4.1.119)
- UDP-N-acetylglucosamine + Protein asparagine <=> UDP + H+ + 4-N-(N-Acetyl-D-glucosaminyl)-protein (rxn14380, EC 2.4.1.94)
- Protein asparagine + G00008 <=> Dolichyl diphosphate + G00009 (rxn31288, EC 2.4.1.119)
- Protein asparagine + (Glc)3(GlcNAc)2(Man)9(PP-Dol)1 <=> Dolichyl diphosphate + (Glc)3(GlcNAc)2(Man)9(Asn)1 (rxn31489)